ZDB-PUB-180406-9
Organism: Danio rerio
Type: Gene Ontology causal activity model

Activities:
1. activity of sox5 [mutant phenotype: PMID 29621239]
   is causally upstream of or within, negative effect (-) melanocyte differentiation [genetic interaction: PMID 29621239]
2. activity of sox10 [mutant phenotype: PMID 29621239]
   is causally upstream of or within, positive effect (+) melanocyte differentiation [mutant phenotype: PMID 29621239]
3. activity of sox5 [genetic interaction: PMID 29621239]
   is causally upstream of or within, negative effect (-) xanthophore differentiation [genetic interaction: PMID 29621239]
4. activity of sox5 [genetic interaction: PMID 29621239]
   is causally upstream of or within, negative effect (-) iridophore differentiation [genetic interaction: PMID 29621239]
5. activity of sox10 [mutant phenotype: PMID 29621239]
   is causally upstream of or within, positive effect (+) iridophore differentiation [mutant phenotype: PMID 29621239]
6. activity of sox10 [mutant phenotype: PMID 29621239]
   is causally upstream of or within, positive effect (+) xanthophore differentiation [mutant phenotype: PMID 29621239]

Gene products: sox10, sox5